Organism: Homo sapiens
Type: enzyme
EC: 2.7.10.1
Location: Membrane; Single-pass type I membrane protein
General function: Involved in protein kinase activity
Specific function: Protein tyrosine-kinase transmembrane receptor for CSF1 and IL34
Domains: Pkinase_Tyr (PF07714), ig (PF00047)

Associated metabolites:
Adenosine triphosphate; ADP; N-desmethylimatinib (PMID 15917650, 16170366, 16449525, 16816921, 17049513); Sunitinib (PMID 16648572, 17367763); Diacylglycerol

Gene Ontology:
Component: membrane; membrane part; intrinsic to membrane; integral to membrane; cell part; integral to plasma membrane
Function: catalytic activity; transmembrane receptor protein tyrosine kinase activity; protein tyrosine kinase activity; protein kinase activity; purine nucleoside binding; binding; transferase activity; transferase activity, transferring phosphorus-containing groups; kinase activity; nucleoside binding; adenyl nucleotide binding; adenyl ribonucleotide binding; atp binding; protein binding
Process: enzyme linked receptor protein signaling pathway; transmembrane receptor protein tyrosine kinase signaling pathway; metabolic process; phosphorus metabolic process; cellular metabolic process; cell surface receptor linked signaling pathway; signaling pathway; signaling; phosphorylation; phosphate metabolic process; protein amino acid phosphorylation

References:
PMID 19369195, PMID 18187866, PMID 16335952, PMID 17344846, PMID 2524025, PMID 2421165, PMID 9027509, PMID 2524648, PMID 3525854, PMID 4028159, PMID 3532121, PMID 18467591

Protein: Macrophage colony-stimulating factor 1 receptor (gene CSF1R, UniProt P07333, HMDBP01314, locus 5q32); also called CD115 antigen, CSF-1-R, Proto-oncogene c-Fms